Regulon: GalR regulon
Organism: Mannheimia succiniciproducens MBEL55E
Source: RegPrecise 3
Regulator type: Transcription factor
Regulation mode: repressor
Size: 8 genes in 3 operons
Method: comparative genomics reconstruction; positions are relative to the first gene's start codon
Biological process: Galactose utilization
Effector: Galactose
Regulator family: LacI
Regulator locus tag: MS0644
Regulog: GalR - Pasteurellales

Regulated operons:
Operon galR
  Sites: TATTGAAAACGGTTACATTT at -222 (score 5.8); AAAAGTAACCGTTTTCAATA at -91 (score 5.7)
  galR (MS0644): Transcriptional regulator for galactose utilization, LacI family
Operon galT-galT-galK-galM
  Site: AAATGTAACCGTTTTCAATA at -100 (score 6.2)
  galT (MS0646): Galactose-1-phosphate uridylyltransferase (EC 2.7.7.10)
  galT (MS0647): Galactose-1-phosphate uridylyltransferase (EC 2.7.7.10)
  galK (MS0648): Galactokinase (EC 2.7.1.6)
  galM (MS0649): Aldose 1-epimerase (EC 5.1.3.3)
Operon mglB-mglA-mglC
  Site: TTATGTAATCGTTTCCACAT at -161 (score 5.9)
  mglB (MS0643): Galactose/methyl galactoside ABC transport system, D-galactose-binding periplasmic protein MglB (TC 3.A.1.2.3)
  mglA (MS0642): Galactose/methyl galactoside ABC transport system, ATP-binding protein MglA (EC 3.6.3.17)
  mglC (MS0641): Galactose/methyl galactoside ABC transporter, permease protein mglC (TC 3.A.1.2.3)
